Pathway figure: Syncytin-1 alterations triggered placental trophoblast cell cycle changes
Paper: Syncytin-1 modulates placental trophoblast cell proliferation by promoting G1/S transition. Qiang Huang, et al. Cell Signal. ;25(4):1027-1035. PMC4644426, Figure 9
Candidate Homo sapiens genes, from OCR of the figure and alias matching: CDK4, E2F1, CDK1

Caption: Syncytin-1 alterations triggered placental trophoblast cell cycle changes. The left side illustrates the nonfusogenic pathway of interest in the current study. Increased syncytin-1 expression, through downregultion of p15 and upregulation of CDK4, promotes the G1/S transition, resulting in augmented DNA synthesis and cytotropoblast proliferation. Via the nonfusogenic pathway, syncytin-1 plays a role in the regulation of “input” to the cytotrophoblast “pool”. The fusogenic function of syncytin-1 is illustrated on the right. Syncytin-1 has been known to mediate cytotrophoblast fusion into syncytiotrophoblast, thereby regulating “output” of the cytotrophoblast “pool”. We hypothesize that co-regulation of these two opposing processes by syncytin-1 may serve as an efficient mechanism to achieve an optimal balance of the cytotrophoblast “pool”, which ensures syncytium homeostasis and normal placental functions during pregnancy.
